Hes1 (MGI:MGI:104853)
GO-CAM causal activity model. Organism: Mus musculus.

Annotated activities:
- Hes1 has DNA binding [direct assay: PMID 10851137]
- Hes1 has DNA-binding transcription factor activity, RNA polymerase II-specific [direct assay: PMID 15870295]
- Hes1 acts causally upstream of or within positive regulation of transcription by RNA polymerase II (input Nr4a2) [genetic interaction: PMID 11500373]
- Hes1 acts causally upstream of or within regulation of transcription by RNA polymerase II [genetic interaction: PMID 20628571]
- Hes1 acts causally upstream of or within telencephalon development (results in development of choroid invagination) [genetic interaction: PMID 18579678]
- Hes1 acts causally upstream of or within negative regulation of transcription by RNA polymerase II (occurs in telencephalon; input Prdm8) [genetic interaction: PMID 19050759]
- Hes1 acts causally upstream of or within liver development (results in development of bile duct) [mutant phenotype: PMID 15578515]
- Hes1 acts causally upstream of or within negative regulation of transcription by RNA polymerase II (occurs in liver; input Cdkn1b) [mutant phenotype: PMID 15870295]
- Hes1 acts causally upstream of or within positive regulation of transcription by RNA polymerase II (input Neurog2) [genetic interaction: PMID 19050759]
- Hes1 acts causally upstream of or within adenohypophysis development (results in development of remnant of Rathke's pouch) [mutant phenotype: PMID 18996108]
- Hes1 acts causally upstream of or within negative regulation of cell differentiation (occurs in lung) [mutant phenotype: PMID 10952889]
- Hes1 acts causally upstream of or within negative regulation of pancreatic A cell differentiation (occurs in pancreas primordium dorsal bud) [mutant phenotype: PMID 10615124]
- Hes1 acts causally upstream of or within regulation of neurogenesis [genetic interaction: PMID 10804175, PMID 19050759]
- Hes1 acts causally upstream of or within outflow tract morphogenesis [mutant phenotype: PMID 19609448]
- Hes1 acts causally upstream of or within positive regulation of transcription by RNA polymerase II (input Prdm16) [genetic interaction: PMID 19050759]
- Hes1 acts causally upstream of or within regulation of fat cell differentiation [mutant phenotype: PMID 15060169]
- Hes1 acts causally upstream of or within pancreas development [mutant phenotype: PMID 19619492]
- Hes1 acts causally upstream of or within negative regulation of neuron differentiation (occurs in eye) [mutant phenotype: PMID 16038893]
- Hes1 acts causally upstream of or within negative regulation of neuron differentiation (occurs in embryo) [mutant phenotype: PMID 10205173]
- Hes1 acts causally upstream of or within cell migration (occurs in future neurohypophysis) [genetic interaction: PMID 18996108]
- Hes1 acts causally upstream of or within positive regulation of transcription by RNA polymerase II (input Pax5) [genetic interaction: PMID 11500373]
- Hes1 acts causally upstream of or within positive regulation of cell population proliferation [mutant phenotype: PMID 16038893, PMID 17426285]
- Hes1 acts causally upstream of or within cell fate commitment (occurs in lung) [mutant phenotype: PMID 10952889]
- Hes1 acts causally upstream of or within negative regulation of neuron differentiation (occurs in neural tube) [genetic interaction: PMID 15496443]
- Hes1 acts causally upstream of or within negative regulation of cell fate determination [mutant phenotype: PMID 11425898]
- Hes1 acts causally upstream of or within positive regulation of T cell proliferation [mutant phenotype: PMID 15870295]
- Hes1 acts causally upstream of or within common bile duct development [mutant phenotype: PMID 19619492]
- Hes1 acts causally upstream of or within neural tube development (results in development of tail neural tube) [genetic interaction: PMID 10804175]
- Hes1 acts causally upstream of or within negative regulation of cell differentiation (occurs in future neurohypophysis) [mutant phenotype: PMID 17426285]
- Hes1 acts causally upstream of or within lung development (results in development of lung) [mutant phenotype: PMID 10952889]
- Hes1 acts causally upstream of or within smoothened signaling pathway (occurs in retina) [direct assay: PMID 19124651]
- Hes1 acts causally upstream of or within regulation of timing of neuron differentiation (occurs in rostral neuropore) [mutant phenotype: PMID 8543157]
- Hes1 acts causally upstream of or within cochlea development [mutant phenotype: PMID 18302773]
- Hes1 acts causally upstream of or within positive regulation of transcription by RNA polymerase II (input Prdm8) [genetic interaction: PMID 19050759]
- Hes1 acts causally upstream of or within negative regulation of inner ear auditory receptor cell differentiation [mutant phenotype: PMID 11425898]
- Hes1 acts causally upstream of or within pituitary gland development (results in development of adenohypophysis) [mutant phenotype: PMID 17015435]
- Hes1 acts causally upstream of or within negative regulation of transcription by RNA polymerase II (occurs in brain; input Cdkn1b) [mutant phenotype: PMID 15870295]
- Hes1 acts causally upstream of or within cell adhesion (occurs in neural tube) [genetic interaction: PMID 15496443]
- Hes1 acts causally upstream of or within regulation of epithelial cell proliferation [genetic interaction: PMID 21300049]
- Hes1 acts causally upstream of or within establishment of epithelial cell polarity [genetic interaction: PMID 21300049]
- Hes1 acts causally upstream of or within positive regulation of transcription by RNA polymerase II (input Fgf8) [genetic interaction: PMID 11500373]
- Hes1 acts causally upstream of or within negative regulation of inner ear auditory receptor cell differentiation (occurs in cochlea) [genetic interaction: PMID 21300049]
- Hes1 acts causally upstream of or within regulation of timing of neuron differentiation [genetic interaction: PMID 11500373]
- Hes1 acts causally upstream of or within positive regulation of transcription by RNA polymerase II (input Pax2) [genetic interaction: PMID 11500373]
- Hes1 acts causally upstream of or within cardiac neural crest cell development involved in outflow tract morphogenesis (occurs in heart) [mutant phenotype: PMID 19609448]
- Hes1 acts causally upstream of or within negative regulation of transcription by RNA polymerase II (occurs in thymus primordium; input Cdkn1b) [mutant phenotype: PMID 15870295]
- Hes1 acts causally upstream of or within negative regulation of neuron differentiation (occurs in telencephalon) [genetic interaction: PMID 18579678]
- Hes1 acts causally upstream of or within positive regulation of BMP signaling pathway [genetic interaction: PMID 18579678]
- Hes1 acts causally upstream of or within cell morphogenesis involved in neuron differentiation (results in morphogenesis of dopaminergic neuron) [genetic interaction: PMID 11500373]
- Hes1 acts causally upstream of or within hindbrain morphogenesis [genetic interaction: PMID 11500373]
- Hes1 acts causally upstream of or within trochlear nerve development [genetic interaction: PMID 11500373]
- Hes1 acts causally upstream of or within midbrain development (results in development of midbrain) [genetic interaction: PMID 11500373]
- Hes1 acts causally upstream of or within regulation of timing of cell differentiation (occurs in telencephalon) [mutant phenotype: PMID 8543157]
- Hes1 acts causally upstream of or within regulation of secondary heart field cardioblast proliferation (occurs in heart) [mutant phenotype: PMID 19609448]
- Hes1 acts causally upstream of or within midbrain-hindbrain boundary morphogenesis [genetic interaction: PMID 11500373]
- Hes1 acts causally upstream of or within in utero embryonic development [genetic interaction: PMID 11500373]
- Hes1 acts causally upstream of or within neural tube development (results in development of neural tube) [genetic interaction: PMID 11500373]
- Hes1 acts causally upstream of or within pattern specification process [mutant phenotype: PMID 18302773]
- Hes1 acts causally upstream of or within lateral inhibition [mutant phenotype: PMID 10804175]
- Hes1 acts causally upstream of or within negative regulation of transcription by RNA polymerase II (occurs in telencephalon; input Neurog2) [genetic interaction: PMID 19050759]
- Hes1 acts causally upstream of or within negative regulation of transcription by RNA polymerase II [direct assay: PMID 11260262]
- Hes1 acts causally upstream of or within oculomotor nerve development (results in development of oculomotor nerve) [genetic interaction: PMID 11500373]
- Hes1 acts causally upstream of or within Notch signaling pathway [direct assay: PMID 25535395]
- Hes1 acts causally upstream of or within positive regulation of transcription by RNA polymerase II (input Wnt1) [genetic interaction: PMID 11500373]
- Hes1 acts causally upstream of or within inner ear receptor cell stereocilium organization [genetic interaction: PMID 21300049]
- Hes1 acts causally upstream of or within somatic stem cell population maintenance (occurs in pancreas primordium dorsal bud; acts on population of pancreatic A cell) [mutant phenotype: PMID 10615124]
- Hes1 acts causally upstream of or within pituitary gland development (results in development of future neurohypophysis) [genetic interaction: PMID 17426285]
- Hes1 acts causally upstream of or within cell maturation (occurs in neural tube; results in maturation of radial glial cell) [genetic interaction: PMID 15496443]
- Hes1 acts causally upstream of or within telencephalon development (results in development of telencephalon ventricular layer) [mutant phenotype: PMID 19050759]
- Hes1 acts causally upstream of or within regulation of timing of cell differentiation (occurs in adenohypophysis) [mutant phenotype: PMID 17015435]
- Hes1 acts causally upstream of or within negative regulation of stomach neuroendocrine cell differentiation (occurs in stomach glandular region epithelium) [mutant phenotype: PMID 18173746]
- Hes1 has protein-folding chaperone binding [direct assay: PMID 16314515]
Other statements:
- Hes1 (located in cytoplasm (part of colon)) [direct assay: PMID 15645444]
- Hes1 (located in intracellular anatomical structure (part of epidermis)) [direct assay: PMID 16489008]
- Hes1 (located in nucleus (part of colon)) [direct assay: PMID 15645444]
- Hes1 (located in nucleus (part of embryo)) [direct assay: PMID 17079689]
- Hes1 (located in nucleus (part of epidermis basal layer)) [direct assay: PMID 17079689]
- Hes1 (located in nucleus (part of epidermis spinous layer)) [direct assay: PMID 17079689]
- Hes1 (located in nucleus (part of epidermis suprabasal layer)) [direct assay: PMID 17079689]
- Hes1 (located in nucleus (part of hair follicle)) [direct assay: PMID 17079689]
- Hes1 (located in nucleus (part of hindgut; part of stromal cell)) [direct assay: PMID 15645444]
- Hes1 (located in nucleus (part of lung)) [direct assay: PMID 10952889]
- Hes1 (located in nucleus) [direct assay: PMID 23284756]